thioglycine synthase
Rhea reaction RHEA:64160

Enzyme classification: EC 6.2.2.1, thioglycine synthase
Equation: glycyl-[methyl-coenzyme M reductase] + hydrogen sulfide + ATP = thioglycyl-[methyl-coenzyme M reductase] + ADP + phosphate
Participants:
- glycyl-[methyl-coenzyme M reductase]: GENERIC:16535; reactive part glycine residue (CHEBI:29947)
- hydrogen sulfide [hydrosulfide]: CHEBI:29919; formula HS, charge -1; SMILES [SH-]
- ATP [ATP(4−)]: CHEBI:30616; formula C10H12N5O13P3, charge -4; SMILES Nc1ncnc2c1ncn2[C@@H]1O[C@H](COP(=O)([O-])OP(=O)([O-])OP(=O)([O-])[O-])[C@@H](O)[C@H]1O
- thioglycyl-[methyl-coenzyme M reductase]: GENERIC:16536; reactive part thioglycine residue (CHEBI:149715)
- ADP [ADP(3−)]: CHEBI:456216; formula C10H12N5O10P2, charge -3; SMILES Nc1ncnc2c1ncn2[C@@H]1O[C@H](COP(=O)([O-])OP(=O)([O-])[O-])[C@@H](O)[C@H]1O
- phosphate [hydrogenphosphate]: CHEBI:43474; formula HO4P, charge -2; SMILES O=P([O-])([O-])O
Reaction SMILES (left to right): *NCC(*)=O.[H][S-].NC1=NC=NC2=C1N=CN2[C@@H]1O[C@H](COP(=O)([O-])OP(=O)([O-])OP(=O)([O-])[O-])[C@@H](O)[C@H]1O>>*NCC(*)=S.NC1=NC=NC2=C1N=CN2[C@@H]1O[C@H](COP(=O)([O-])OP(=O)([O-])[O-])[C@@H](O)[C@H]1O.O=P([O-])([O-])O
Status: approved, chemically balanced.
Cross-references: MetaCyc RXN-21202

Literature: PMID:28880150, PMID:31139720, PMID:29507203
